Miconazole
KEGG drug group DG00004

Class:
- Antifungal
- DG01883  Imidazole antifungal
- Metabolizing enzyme inhibitor
- DG01643  CYP2C9 inhibitor
- DG02852  CYP3A/CYP3A4 inhibitor

Members:
- D00416  Miconazole (JP19/USP/INN)  <JP/US>
- D00882  Miconazole nitrate (JP19/USP)  <JP/US>

Comment:
- ATC code: A01AB09 A07AC01 D01AC02 G01AF04 J02AB01 S02AA13
